# probable transcriptional regulator (PA5293)

Organism: Pseudomonas aeruginosa PAO1
Location: Cytoplasmic
General function: regulation of transcription, DNA-templated
Specific function: sequence-specific DNA binding transcription factor activity